MNXR96380: Fatty acid biosynthesis (n-C14:0)

Reaction: 5 CO2 (MNXM13) + 12 NADP(+) (MNXM5) + myristoyl-[acyl-carrier protein] (MNXM728548) + 5 acyl carrier protein + 6 H2O (WATER) = acetoacetyl-[acp] (MNXM727386) + 5 carboxyacetyl-[acyl-carrier protein] (MNXM731937) + 12 NADPH (MNXM738702)
Not balanced or not checked.
Compounds:
- CO2 (MNXM13; chebi:16526), CO2, charge 0, SMILES O=C=O
- NADP(+) (MNXM5; chebi:58349), C21H25N7O17P3, charge -3, SMILES NC(=O)C1=CC=C[N+]([C@@H]2O[C@H](COP(=O)([O-])OP(=O)([O-])OC[C@H]3O[C@@H](N4C=NC5=C4N=CN=C5N)[C@H](OP(=O)([O-])[O-])[C@@H]3O)[C@@H](O)[C@H]2O)=C1
- myristoyl-[acyl-carrier protein] (MNXM728548; chebi:50651), C14H27OS*, charge 0, SMILES [*]SC(=O)CCCCCCCCCCCCC
- acyl carrier protein (named as in the source reaction)
- H2O (WATER; mnx:WATER), H2O, charge 0, SMILES [H]O[H]
- acetoacetyl-[acp] (MNXM727386; chebi:2393), C4H5O2S*, charge 0, SMILES [*]SC(=O)CC(C)=O
- carboxyacetyl-[acyl-carrier protein] (MNXM731937; chebi:17330), C3H3O3S*, charge 0, SMILES [*]SC(=O)CC(=O)O
- NADPH (MNXM738702; chebi:57783), C21H26N7O17P3, charge -4, SMILES NC(=O)C1=CN([C@@H]2O[C@H](COP(=O)([O-])OP(=O)([O-])OC[C@H]3O[C@@H](N4C=NC5=C4N=CN=C5N)[C@H](OP(=O)([O-])[O-])[C@@H]3O)[C@@H](O)[C@H]2O)C=CC1

The same reaction in each source database:
- BiGG C140SN (Fatty acid biosynthesis (n-C14:0)): 5 Acyl carrier protein + 5 CO2 CO2 + 6 H2O H2O + Myristoyl-ACP (n-C14:0ACP) + 12 Nicotinamide adenine dinucleotide phosphate = Acetoacetyl-ACP + 17 H+ + 5 Malonyl-[acyl-carrier protein] + 12 Nicotinamide adenine dinucleotide phosphate - reduced
